CDP-diacylglycerol biosynthesis II

Organism: Arabidopsis thaliana
Source: AraCyc 15.0

Identifier: PWY0-1319
Pathway class: CDP-diacylglycerol Biosynthesis
Part of: phosphatidylglycerol biosynthesis I (plastidic)
Linked pathways: a CDP-diacylglycerol -> phosphatidylethanolamine biosynthesis I; glycerone phosphate -> glycolysis I (from glucose 6-phosphate)
Evidence: experimental
References: PMID 16774646

Summary:
This pathway occurs in the plastid. It supplies CDP-diacylglycerol for phosphatidylglycerol biosynthesis. Plastid envelop and thylakoid membranes are predominated by glycolipids. Phosphatidylglycerol is the the only phospholipid found in chloroplast thylakoids, and is critical for the structural and functional integrity of the thylakoid membranes.

Note that this pathway is different from CDP-diacylglycerol biosynthesis I. For the two acyl transfer reactions, the acyl donors are acyl-ACP, not acyl-CoA. In this pathway, phosphatidylglycerol is assembled de novo from the newly synthesized fatty acids (acyl-ACPs) within the plastid. It is also referred as the prokaryotic pathway. In Arabidopsis, this pathway accounts for about 85% of phosphatidylglycerol in the plastid.

Steps:
1. glycerone phosphate + NAD(P)H + H+ => sn-glycerol 3-phosphate + NAD(P)+ (EC 1.1.1.94; GLYC3PDEHYDROGBIOSYN-RXN)
   enzyme: glycerol-3-phosphate dehydrogenase (NAD(P)+), encoded by GPDHp (AT5G40610.1); located in chloroplast; evidence: experimental
2. an acyl-[acyl-carrier protein] + sn-glycerol 3-phosphate => a 1-acyl-sn-glycerol 3-phosphate + a soluble [acyl-carrier protein] (EC 2.3.1.15; RXN-10462)
   enzyme: glycerol-3-phosphate O-acyltransferase, encoded by ATS1 (AT1G32200.1); located in chloroplast stroma
3. a 1-acyl-sn-glycerol 3-phosphate + an acyl-[acyl-carrier protein] => a soluble [acyl-carrier protein] + a 1,2-diacyl-sn-glycerol 3-phosphate (EC 2.3.1.51; 1-ACYLGLYCEROL-3-P-ACYLTRANSFER-RXN)
   enzyme: lysophosphatidate acyltransferase, encoded by ATS2 (AT4G30580.1); evidence: experimental, PMID 16774646. Note: In vitro assay of recombinant ATS2 indicated that it is a lysophosphatidate acyltransferase. The recombinant protein did not have glycerol-3-P acyltransferase activity.
4. CTP + a 1,2-diacyl-sn-glycerol 3-phosphate + H+ => a CDP-diacylglycerol + diphosphate (EC 2.7.7.41; CDPDIGLYSYN-RXN)
   enzyme: CDP-diacylglycerol synthase, encoded by CDS1 (AT1G62430.1); evidence: experimental, PMID 9085581
   enzyme: phosphatidate cytidylyltransferase, encoded by CDS3 (AT4G26770.1), CDS2 (AT4G22340.3); evidence: computational, experimental, PMID 20442275
   enzyme: phosphatidate cytidylyltransferase, encoded by CDS4 (AT2G45150.1), CDS5 (AT3G60620.1); located in plastid membrane, plastid; evidence: computational, experimental, PMID 20442275
   enzyme: phosphatidate cytidylyltransferase, encoded by AT3G47630.2; evidence: computational

Genes (9): GPDHp, ATS1, ATS2, CDS1, AT4G26770, CDS4, CDS5, AT3G47630, CDS2
